cleavage stimulation factor subunit 1
KEGG ortholog K14406
Symbol: CSTF1

Pathways:
  mRNA surveillance pathway (map03015)

Functional classification:
  KEGG Orthology (KO) > Brite Hierarchies > Protein families: genetic information processing > Messenger RNA biogenesis
  Messenger RNA biogenesis > Eukaryotic type > mRNA processing factors > 3' end processing > Cleavage stimulation factor (CSTF) complex

Genes in model organisms:
  Homo sapiens (human): CSTF1
  Mus musculus (house mouse): Cstf1
  Drosophila melanogaster (fruit fly): CstF50
  Caenorhabditis elegans (nematode): cpf-1
  Arabidopsis thaliana (thale cress): AT5G60940
  Rattus norvegicus (rat): Cstf1
  Danio rerio (zebrafish): cstf1
  Oryza sativa japonica (Japanese rice): 4334149

References:
  Edwards RA et al. The BARD1 C-terminal domain structure and interactions with polyadenylation factor CstF-50. Biochemistry 47:11446-56 (2008) doi:10.1021/bi801115g
